Published model iRS605_fixed: Oxidoreduction of electron transfer metabolites
Organism: an organism that the file does not name
1 reaction.
The model file names no subsystems; reactions are grouped by the subsystem or pathway that their identifiers have in BiGG, VMH, KEGG or MetaCyc, so a group may be only a fragment of its pathway.

- 4.5 H+ [cytosol] + Nicotinamide adenine dinucleotide - reduced [cytosol] + Ubiquinone-8 [cytosol] => 3.5 H+ [extracellular space] + Nicotinamide adenine dinucleotide [cytosol] + Ubiquinol-8 [cytosol]. NADH dehydrogenase (ubiquinone-8 & 3.5 protons) (EC 1.6.5.3), no gene assigned.